Organism: Homo sapiens

Ligands in cell-cell communication lists:
PTDSS1 (Phosphatidylserine synthase 1): listed by Baccin 2019 (via LIANA), EMBRACE (via LIANA), HPMR (via LIANA), LIANA consensus, LRdb, NicheNet v1, NicheNet v2, OmniPath ligrecextra, Ramilowski 2015, Raredon 2019, connectomeDB2020, iTALK; plasma membrane ligand; literature supported; stimulation; Intracellular trafficking; PMID 10811223
RSPO2 (R-spondin-2): listed by NicheNet v1; predicted

Receptor: JMJD6
Protein name: Bifunctional arginine demethylase and lysyl-hydroxylase JMJD6